Pathway: NAD(+) biosynthesis
Organism: Pseudomonas putida (strain ATCC 47054 / DSM 6125 / CFBP 8728 / NCIMB 11950 / KT2440)

Class: Cofactor biosynthesis

Sub-pathway: nicotinate D-ribonucleotide from nicotinate
Step 1 of 1: Nicotinate phosphoribosyltransferase, gene pncB (PP_4868), UniProt Q88DF7, EC 6.3.4.21
  5-phospho-alpha-D-ribose 1-diphosphate + nicotinate + ATP + H2O = nicotinate beta-D-ribonucleotide + ADP + phosphate + diphosphate [RHEA:36163]
  Function: Catalyzes the synthesis of beta-nicotinate D-ribonucleotide from nicotinate and 5-phospho-D-ribose 1-phosphate at the expense of ATP.
  Evidence for the pathway: by sequence model

Sub-pathway: deamido-NAD(+) from nicotinate D-ribonucleotide
Step 1 of 1: Probable nicotinate-nucleotide adenylyltransferase, gene nadD (PP_4810), UniProt Q88DL5, EC 2.7.7.18
  nicotinate beta-D-ribonucleotide + ATP + H(+) = deamido-NAD(+) + diphosphate [RHEA:22860]
  Function: Catalyzes the reversible adenylation of nicotinate mononucleotide (NaMN) to nicotinic acid adenine dinucleotide (NaAD).
  Evidence for the pathway: by sequence model

Sub-pathway: NAD(+) from deamido-NAD(+) (ammonia route)
Step 1 of 1: NH(3)-dependent NAD(+) synthetase, gene nadE (PP_4869), UniProt Q88DF6, EC 6.3.1.5
  deamido-NAD(+) + NH4(+) + ATP = AMP + diphosphate + NAD(+) + H(+) [RHEA:21188]
  Function: Catalyzes the ATP-dependent amidation of deamido-NAD to form NAD. Uses ammonia as a nitrogen source.
  Evidence for the pathway: by sequence model
